MNXR165647: polynucleotide 3'-phosphatase

Reaction: a 3'-end 2'-deoxyribonucleotide-DNA + phosphate = a 3'end (2'-deoxyribonucleotide 3'-phosphate)-DNA + H2O
Not balanced or not checked.
Compounds:
- a 3'-end 2'-deoxyribonucleotide-DNA (MNXM1090770; rheaG:13863)
- phosphate (MNXM9; chebi:43474), HO4P, charge -2, SMILES [H]OP(=O)([O-])[O-]
- a 3'end (2'-deoxyribonucleotide 3'-phosphate)-DNA (MNXM1090771; rheaG:13864)
- H2O (WATER; mnx:WATER), H2O, charge 0, SMILES [H]O[H]
EC numbers: 3.1.3.32 (polynucleotide 3'-phosphatase)

The same reaction in each source database:
- Rhea 14113: a 3'end (2'-deoxyribonucleotide 3'-phosphate)-DNA + H2O = a 3'-end 2'-deoxyribonucleotide-DNA + phosphate
